Organism: Homo sapiens

Steps in order:

Step 1: isopentenyl diphosphate ↔ dimethylallyl diphosphate
Inputs: isopentenyl diphosphate
Outputs: dimethylallyl diphosphate
Location: cytosol
Catalysed by: isopentenyl-diphosphate delta-isomerase 1 (IDI1) [peroxisome]; activated by Mg2+ | isopentenyl-diphosphate delta-isomerase 2 (IDI2) [peroxisome] (EC 5.3.3.2)
PMID: 8806705, 17202134
Next: step 2

Step 2: dimethylallyl diphosphate + isopentenyl diphosphate → geranyl diphosphate + diphosphate
Inputs: isopentenyl diphosphate + dimethylallyl diphosphate
Outputs: diphosphate + geranyl diphosphate
Location: cytosol
Catalysed by: geranylgeranyl diphosphate synthase | E-farnesyl diphosphate synthase with cofactor Mg2+ | farnesyl pyrophosphate synthetase FPP synthetase FPS farnesyl diphosphate synthetase (HS17470-MONOMER) (EC 2.5.1.1)
Where:
  geranylgeranyl diphosphate synthase = complex of 8 geranylgeranyl diphosphate synthetase monomer (GGPS1)
  E-farnesyl diphosphate synthase = complex of 2 farnesyl pyrophosphate synthetase monomer (FDPS)
PMID: 16698791, 7295734
Next: step 3

Step 3: geranyl diphosphate + isopentenyl diphosphate → (2E,6E)-farnesyl diphosphate + diphosphate
Inputs: isopentenyl diphosphate + geranyl diphosphate
Outputs: diphosphate + (2E,6E)-farnesyl diphosphate
Location: cytosol
Catalysed by: E-farnesyl diphosphate synthase with cofactor Mg2+ | geranylgeranyl diphosphate synthase | farnesyl pyrophosphate synthetase FPP synthetase FPS farnesyl diphosphate synthetase (HS17470-MONOMER) (EC 2.5.1.10)
PMID: 7295734, 16698791

Participating genes (5): FDPS, GGPS1, HS17470-MONOMER, IDI1, IDI2

Pathway: trans, trans-farnesyl diphosphate biosynthesis
HumanCyc (Pathway Commons 12) PWY-5123

General Background (2E,6E)-farnesyl diphosphate (farnesyl pyrophosphate, FPP) is a crucial compound involved in the biosynthesis of a variety of terpenoids including sesquiterpenoids and sterols. Moreover, FPP is also used in posttranslational modifications of proteins (farnesylation) which is believed to act as a membrane attachment device. The biosynthesis of FPP is largely thought to occur in the cytosol where sesquiterpenoids and sterols are produced. This cytosolic FPP is synthesized from the condensation of dimethylallyl diphosphate (dimethylallyl pyrophosphate, DMAPP) and two molecules of isopentenyl diphosphate (isopentenyl pyrophosphate, IPP) originating from the mevalonate pathway I. The synthesis of FPP is the result of two head-to-tail condensation reactions: first geranyl diphosphate (geranyl pyrophosphate, GPP) is formed from the condensation of DMAPP and IPP; then another IPP molecule is added to form FPP.